Protocadherin alpha-3 (gene PCDHA3, UniProt Q9Y5H8, HMDBP07880, locus 5q31); also called PCDH-alpha-3

Organism: Homo sapiens
Location: Cell membrane; Single-pass type I membrane protein
General function: Involved in calcium ion binding
Specific function: Potential calcium-dependent cell-adhesion protein. May be involved in the establishment and maintenance of specific neuronal connections in the brain
Domains: Cadherin (PF00028), Cadherin_2 (PF08266)

Associated metabolites:
Calcium

Gene Ontology:
Component: cell part; membrane; plasma membrane
Function: ion binding; cation binding; metal ion binding; binding; calcium ion binding
Process: cellular process; cell adhesion; cell-cell adhesion; homophilic cell adhesion

References:
PMID 15372022, PMID 10380929